# Roxarsone (USP/INN)
KEGG drug D05771

Properties:
Formula: C6H6AsNO6
Exact mass: 262.9411
Mol weight: 263.04

Efficacy:
Antibacterial

Cross-references:
CAS: 121-19-7
PubChem: 47207432
J-GLOBAL: J5.334A
